A KEGG ortholog group

Name of this ortholog: disk-determining factor A
KEGG ortholog K29142
Symbol: ddfA
